Organism: Corynebacterium aurimucosum ATCC 700975
Source: RegPrecise 3
Regulator type: Transcription factor
Regulation mode: repressor
Size: 3 genes in 1 operons
Method: comparative genomics reconstruction; positions are relative to the first gene's start codon

Regulated operons:
Operon nrdH-nrdI-nrdE
  Sites: CTACTACATATAGTGC at -180 (score 4.8); GCACAAAGTATAGTGT at -148 (score 3.8)
  nrdH (cauri_2113): Glutaredoxin-like protein NrdH, required for reduction of Ribonucleotide reductase class Ib
  nrdI (cauri_2112): Ribonucleotide reduction protein NrdI
  nrdE (cauri_2111): Ribonucleotide reductase of class Ib (aerobic), alpha subunit (EC 1.17.4.1)

Regulon: NrdR regulon
Biological process: Deoxyribonucleotide biosynthesis
Effector: Deoxyribonucleotides
Regulator family: NrdR
Regulator locus tag: cauri_1475
Regulog: NrdR - Corynebacteriaceae
